dTDP-6-deoxy-α-D-allose biosynthesis

Source: MetaCyc pathway diagram

Identifier: PWY-7413

Processes:
1. dTTP + H+ + α-D-glucopyranose 1-phosphate <=> dTDP-α-D-glucose + diphosphate
   catalysed by: Gtt; OleS; glucose-1-phosphate thymidylyltransferase; JadQ; MegL; NovV; RfbA (needs or is activated by Mg2+) (inhibited by diphosphate, dTDP-α-D-glucose, UDP-D-glucose, dTDP-β-L-rhamnose); MtmD; DnmL; RfbA; GerD; RmlA; RffH
2. dTDP-α-D-glucose => dTDP-4-dehydro-6-deoxy-α-D-glucopyranose + H2O
   catalysed by: OleE; RmlB; Gdh (needs or is activated by NAD+) (inhibited by dTDP, dTTP); dTDP-glucose-4,6-dehydratase; GerE; MtmE; DnmM; RfbB (needs or is activated by NAD+) (inhibited by TDP-6-deoxy-D-glucose, R'C(R)SH); Gdh (needs or is activated by NAD+); dTDP-glucose 4,6-dehydratase; RffG; DesIV; MegM; RavE; NovT; JadT
3. dTDP-4-dehydro-6-deoxy-α-D-glucopyranose => dTDP-4-dehydro-6-deoxy-α-D-gulose
   catalysed by: GerF
4. H+ + dTDP-4-dehydro-6-deoxy-α-D-gulose + NAD(P)H => dTDP-6-deoxy-α-D-allose + NAD(P)+
   catalysed by: dTDP-4-dehydro-6-deoxy-α-D-gulose 4-ketoreductase
